Organism: Homo sapiens
Source: CORUM
Cell line: kidney
Purification: coimmunoprecipitation; cross-linking study
Reference: PMID 14638903

Subunits (1):
- SLC12A1 (solute carrier family 12 member 1): Solute carrier family 12 member 1; 2 copies

Complex: SLC12A1 homodimer
The electroneutral Na+-, K+-Cl- cotransporters NKCC1 (encoded by the SLC12A2 gene) and NKCC2 (SLC12A1 gene) belong to the Na+-dependent subgroup of solute carrier 12 (SLC12) family of transporters. They mediate the electroneutral movement of Na+ and K+, tightly coupled to the movement of Cl- across cell membranes. As they use the energy of the ion gradients generated by the Na+/K+-ATPase to transport Na+, K+, and Cl- from the outside to the inside of a cell, they are considered secondary active transport mechanisms (PMID: 24097229).
Functions: sodium:potassium:chloride symporter activity; monoatomic ion transmembrane transport; sodium ion transmembrane transport; chloride transmembrane transport; potassium ion import across plasma membrane
Drugs: NKCC2/NKCC1 (SLC12A1/SLC12A2) selectivity of loop diuretic drugs (bumetanide, piretanide and furosemide) as a function of the NKCC1 activated state was investigated. NKCC2 activity was measured in isolated rat medullary thick ascending limb (mTAL) and NKCC1 in rat thymocytes and erythrocytes. When NKCC2 was compared with NKCC1 at its activated state, all three diuretic drugs inhibited NKCC2 and NKCC1 with the same potency (bumetanide pIC50=6.48, 6.48 and 6.47; piretanide pIC50=5.97, 5.99 and 6.29; and furosemide pIC50=5.15, 5.04 and 5.21 for mTAL NKCC2, erythrocyte NKCC1 and thymocyte NKCC1, respectively) (PMID: 11882915). In addition to bumetanide, 7 other loop diuretics (furosemide, piretanide, azosemide, torasemide, tripamide, ethacrynic acid, ticrynafen) were tested for human NKCC1A (SLC12A2) vs. human NKCC1B ) (SLC12A1) inhibition in the same manner as bumetanide. None of these drugs inhibited human NKCC1B significantly more potently than human NKCC1A (PMID: 29959396).
